L-xylulose/3-keto-L-gulonate kinase (lyx, b3580, UniProt P37677); also called L-xylulokinase, 3-dehydro-L-gulonate kinase

Organism: Escherichia coli K-12 MG1655
EC: 2.7.1.-, 2.7.1.53
General function: Involved in phosphotransferase activity, alcohol group as acceptor
Specific function: Catalyzes the phosphorylation of L-xylulose and 3-keto- L-gulonate. Is involved in L-lyxose utilization via xylulose, and may also be involved in the utilization of 2,3-diketo-L-gulonate

Pathways:
Ascorbate and aldarate metabolism (ec00053); Pentose and glucuronate interconversions (ec00040)

Reactions:
3-Dehydro-L-gulonate + Adenosine triphosphate => 3-keto-L-gulonate 6-phosphate + Adenosine diphosphate + Hydrogen ion + 3-Keto-L-gulonate 6-phosphate + ADP
L-Threo-2-pentulose + Adenosine triphosphate => Xylulose 5-phosphate + Adenosine diphosphate + ADP

Metabolites:
3-Dehydro-L-gulonate; 3-Dehydro-L-gulonate 6-phosphate; 3-Keto-L-gulonate 6-phosphate; 3-Keto-L-gulonic acid; Adenosine triphosphate; ADP; Hydrogen ion; L-Threo-2-pentulose; L-Xylulose 5-phosphate; Xylulose 5-phosphate

Gene Ontology:
Function: catalytic activity; phosphotransferase activity, alcohol group as acceptor; transferase activity; transferase activity, transferring phosphorus-containing groups
Process: carbohydrate metabolic process; metabolic process; primary metabolic process

References:
PMID 9278503, PMID 16738553, PMID 7961955, PMID 8041620, PMID 11741871